O(6)-benzylguanine
Rattus norvegicus, Comparative Toxicogenomics Database, MeSH C064976

O(6)-benzylguanine binds to protein:
- Mgmt (PMID 24193513)

Interactions in context:
- Disulfiram inhibits the reaction [O(6)-benzylguanine binds to MGMT protein] (PMID 24193513)
